Regulon: NorR regulon
Organism: Chromohalobacter salexigens DSM 3043
Source: RegPrecise 3
Regulator type: Transcription factor
Regulation mode: activator (repressor)
Size: 2 genes in 2 operons
Method: comparative genomics reconstruction; positions are relative to the first gene's start codon
Biological process: Nitrosative stress response
Effector: Nitric oxide
Regulator family: Fis
Regulator locus tag: Csal_0451
Regulog: NorR - Oceanospirillales/Alteromonadales

Regulated operons:
Operon norR
  Site: AGATGTCAGAATGACATCG at -63 (score 4.6)
  norR (Csal_0451): anaerobic nitric oxide reductase transcription regulator, Fis family
Operon hmp
  Site: CGATGTCATTCTGACATCT at -207 (score 4.6)
  hmp (Csal_0452): Flavohemoprotein, nitric oxide dioxygenase
